Regulated entity: BRCA1-A complex
Type: complex
Organism: Homo sapiens
Identifier: SIGNOR-C296
Members: BRCC3, ABRAXAS1, UIMC1, BABAM1, BABAM2, BRCA1-BARD1 complex

Curated causal relations that act on it:
1. ABRAXAS1 (BRCA1-A complex subunit Abraxas 1) is a component of BRCA1-A complex (complex).
  Evidence (PMID 20656690; Homo sapiens, HEK-293 cell): We and others showed previously that BRCC36 is a component of the BRCA1-A complex, which consists of RAP80, CCDC98/ABRAXAS, BRCC45/BRE, MERIT40/NBA1, BRCC36, and BRCA1.
2. BABAM1 (BRISC and BRCA1-A complex member 1) is a component of BRCA1-A complex (complex).
  Evidence (PMID 20656690; Homo sapiens, HEK-293 cell): We and others showed previously that BRCC36 is a component of the BRCA1-A complex, which consists of RAP80, CCDC98/ABRAXAS, BRCC45/BRE, MERIT40/NBA1, BRCC36, and BRCA1.
3. BABAM2 (BRISC and BRCA1-A complex member 2) is a component of BRCA1-A complex (complex).
  Evidence (PMID 20656690; Homo sapiens, HEK-293 cell): We and others showed previously that BRCC36 is a component of the BRCA1-A complex, which consists of RAP80, CCDC98/ABRAXAS, BRCC45/BRE, MERIT40/NBA1, BRCC36, and BRCA1.
4. BRCA1-BARD1 complex (complex: BRCA1, BARD1) is a component of BRCA1-A complex (complex).
  Evidence (PMID 20656690; Homo sapiens, HEK-293 cell): We and others showed previously that BRCC36 is a component of the BRCA1-A complex, which consists of RAP80, CCDC98/ABRAXAS, BRCC45/BRE, MERIT40/NBA1, BRCC36, and BRCA1.
5. BRCC3 (Lys-63-specific deubiquitinase BRCC36) is a component of BRCA1-A complex (complex).
  Evidence (PMID 20656690; Homo sapiens, HEK-293 cell): We and others showed previously that BRCC36 is a component of the BRCA1-A complex, which consists of RAP80, CCDC98/ABRAXAS, BRCC45/BRE, MERIT40/NBA1, BRCC36, and BRCA1.
6. UIMC1 (BRCA1-A complex subunit RAP80) is a component of BRCA1-A complex (complex).
  Evidence (PMID 20656690; Homo sapiens, HEK-293 cell): We and others showed previously that BRCC36 is a component of the BRCA1-A complex, which consists of RAP80, CCDC98/ABRAXAS, BRCC45/BRE, MERIT40/NBA1, BRCC36, and BRCA1.